Candidate Homo sapiens genes, from OCR of the figure and alias matching: MTHFR, HLA-DRB1, MTRR, TYMS, DHFR

Caption: Folate mediated one-carbon cycle. Folic acid (vitamin B9) is a cofactor in one-carbon metabolism, acting as a shuttle for methyl groups that will be used in the metabolism of s-adenosyl methionine (SAM), de novo synthesis of purines and thymidylate. Dihydrofolate reductase (dhfr), an enzyme involved in the recycling of this cofactor, reduces dihydrofolate to tetrahydrofolate (THF), thereby preparing the folate derivative for subsequent methyl group addition. This enzyme is competitively inhibited by methotrexate (MTX), a chemotherapeutic drug with a thousand fold higher binding affinity for dhfr then its natural substrate, dihydrofolate TYMS – thymidylate synthetase, MTHFD – methylenetetrahydrofolate dehydrogenase, MTHFR – methylenetetrahydrofolate reductase, MS – methionine synthase, MTRR – methionine synthase reductase, MAT- Methionine adenosyltransferase, SAHH - s-adenosyl homocysteine hydrolase, SAH – s-adenosyl homocysteine. Enzymes in red are discussed in this paper.
Paper: Disruption of the folate pathway in zebrafish causes developmental defects. Marina S Lee, et al. BMC Dev Biol. 2012;12:12-12. PMC3410756, F1
Pathway figure: Folate mediated one-carbon cycle
